Pathway figure: Signaling pathways implicated in different categories of breast cancer
Paper: Personalized medicine in breast cancer: pharmacogenomics approaches. Shabnam Jeibouei, et al. Pharmgenomics Pers Med. 2019;12:59-73. PMC6549747, Figure 1
Text mining of the figure suggests these Homo sapiens genes: LRP5, MAP2K1, LRP6, PIK3CB, PIK3CD, MAP2K2, MTOR, RAF1, BRAF, PIK3CG, ARAF, NRAS, SHC3, HRAS, KRAS, KIT, SOS1, SOS2, IGF1R, FZD4, FZD6, FZD7, FZD1, FZD9, GRB2, GSK3A, FZD8, ERBB2, AKT1, AKT2, APC, AXIN1, AXIN2, CTNNB1, DVL1, NOTCH1, NOTCH3, NOTCH4, NOTCH2, GSK3B, AKT3, FZD10, FZD2, FZD5, FZD3, DVL3, EGFR, MAPK1, DVL2, FGFR1, PIK3CA, PIK3R6, MAPK3, PIK3R4, PIK3R3, PIK3R5, SHC4, SHC1, SHC2

Caption: Signaling pathways implicated in different categories of breast cancer. Notes: Adapted with permission from Kanehisa M, Goto S. KEGG: Breast cancer - Reference pathway; 2018. Available at: https://www.genome.jp/kegg-bin/show_pathway?map05224. Accessed May 15, 2019. Copyright Kanehisa Laboratories.
